Caption: Ceramide is central to sphingolipid metabolism and can be generated de novo (blue), through hydrolysis of complex sphingolipids (yellow) or via the salvage pathway (red). In the de novo pathway, serine palmitoyltransferase (SPT) catalyzes the first reaction resulting in 3-ketosphinganine, which is reduced to dihydrosphingosine (dhSph), further metabolized to dihydroceramide (dhCer) by ceramide synthases (CerSs), and desaturated by dihydroceramide desaturase (DES) to generate ceramide. Ceramide is used as a building block for complex sphingolipids such as sphingomyelin, glycosphingolipids, and gangliosides. These complex sphingolipids can be hydrolyzed to regenerate ceramide. Ceramide is hydrolyzed by ceramidases (CD) to generate sphingosine, which serves as substrates for CerSs or SK1 to regenerate ceramide via the salvage pathway or to generate sphingosine 1-phosphate (S1P). Further hydrolysis of S1P by S1P lyase represents the exit from sphingolipid metabolism. This schematic is focused on the enzymes discussed in the text and does not include all enzymes involved in sphingolipid metabolism.
Paper: Interdiction of Sphingolipid Metabolism Revisited: Focus on Prostate Cancer. Christina Voelkel-Johnson, et al. Adv Cancer Res. 2018;140:265-293. PMC6460930, Figure 1
Pathway figure: Interdiction of Sphingolipid Metabolism Revisited: Focus on Prostate Cancer
